MNXR110632: R06907

Reaction: Naphthyl-2-hydroxymethyl-succinyl CoA (MNXM740059) = Naphthyl-2-oxomethyl-succinyl-CoA (MNXM740066)
Not balanced or not checked.
Compounds:
- Naphthyl-2-hydroxymethyl-succinyl CoA (MNXM740059; chebi:34882), C36H48N7O20P3S, charge 0, SMILES CC(C)(COP(=O)(O)OP(=O)(O)OC[C@H]1O[C@@H](N2C=NC3=C2N=CN=C3N)[C@H](O)[C@@H]1OP(=O)(O)O)C(O)C(=O)NCCC(=O)NCCSC(=O)C(CC(=O)O)C(O)C1=CC2=C(C=CC=C2)C=C1
- Naphthyl-2-oxomethyl-succinyl-CoA (MNXM740066; keggC:C14119), C36H46N7O20P3S, charge 0, SMILES CC(C)(COP(=O)(O)OP(=O)(O)OC[C@H]1O[C@@H](N2C=NC3=C2N=CN=C3N)[C@H](O)[C@@H]1OP(=O)(O)O)[C@@H](O)C(=O)NCCC(=O)NCCSC(=O)C(CC(=O)O)C(=O)C1=CC2=C(C=CC=C2)C=C1
EC numbers: 1.1.-.-

The same reaction in each source database:
- KEGG R06907: Naphthyl-2-hydroxymethyl-succinyl CoA <=> Naphthyl-2-oxomethyl-succinyl-CoA + 2 H+
- ModelSEED rxn04716 (R06907): Naphthyl-2-hydroxymethyl-succinyl CoA = 2 H+ + Naphthyl-2-oxomethyl-succinyl-CoA
- ModelSEED rxn33086 (rxn916_v): Naphthyl-2-hydroxymethyl-succinyl CoA = 2 H+ + Naphthyl-2-oxomethyl-succinyl-CoA
